# RORC (RAR related orphan receptor C)

Organism: Homo sapiens
Source: OmniPath curated transcription factor targets

Targets, with the resources that list them (5):
- BMAL1 (basic helix-loop-helix ARNT like 1): CollecTRI, SIGNOR; PMID 24737872
- IL17A (interleukin 17A): CollecTRI, CytReg, DoRothEA, DoRothEA-A, KEGG, SIGNOR, TRRUST; PMID 16990136, 18164222, 18434325, 19578368, 21151104, 21674483, 22989874, 24362892 and 1 more
- IL22 (interleukin 22): CollecTRI, CytReg, DoRothEA, KEGG, TRRUST; PMID 18164222, 19578368
- SMAD2 (SMAD family member 2): KEGG
- TIFA (TRAF interacting protein with forkhead associated domain): KEGG
